Organism: Enterobacter sp. (strain 638)

Sub-pathway: 1,4-dihydroxy-2-naphthoate from chorismate
Step 2 of 7: 2-succinyl-5-enolpyruvyl-6-hydroxy-3-cyclohexene-1-carboxylate synthase, gene menD (Ent638_2814), UniProt A4WCP9, EC 2.2.1.9
  isochorismate + 2-oxoglutarate + H(+) = 5-enolpyruvoyl-6-hydroxy-2-succinyl-cyclohex-3-ene-1-carboxylate + CO2 [RHEA:25593]
  Cofactors: Mg(2+), Mn(2+), thiamine diphosphate
  Evidence for the pathway: by sequence model
Step 3 of 7: 2-succinyl-6-hydroxy-2,4-cyclohexadiene-1-carboxylate synthase, gene menH (Ent638_2813), UniProt A4WCP8, EC 4.2.99.20
  5-enolpyruvoyl-6-hydroxy-2-succinyl-cyclohex-3-ene-1-carboxylate = (1R,6R)-6-hydroxy-2-succinyl-cyclohexa-2,4-diene-1-carboxylate + pyruvate [RHEA:25597]
  Function: Catalyzes a proton abstraction reaction that results in 2,5-elimination of pyruvate from 2-succinyl-5-enolpyruvyl-6-hydroxy-3-cyclohexene-1-carboxylate (SEPHCHC) and the formation of 2-succinyl-6-hydroxy-2,4-cyclohexadiene-1-carboxylate (SHCHC).
  Evidence for the pathway: by sequence model
Step 4 of 7: o-succinylbenzoate synthase, gene menC (Ent638_2811), UniProt A4WCP6, EC 4.2.1.113
  (1R,6R)-6-hydroxy-2-succinyl-cyclohexa-2,4-diene-1-carboxylate = 2-succinylbenzoate + H2O [RHEA:10196]
  Cofactors: a divalent metal cation
  Function: Converts 2-succinyl-6-hydroxy-2,4-cyclohexadiene-1-carboxylate (SHCHC) to 2-succinylbenzoate (OSB).
  Evidence for the pathway: by sequence model

Pathway: 1,4-dihydroxy-2-naphthoate biosynthesis (quinol/quinone metabolism) in Enterobacter sp. (strain 638).
